MNXR176734: amylomaltase

Reaction: alpha-D-glucose (MNXM1105027) + a long-linear alpha-D-glucan (MNXM7496) = 2 a short glucan (MNXM9105)
Not balanced or not checked.
Compounds:
- alpha-D-glucose (MNXM1105027; chebi:17925), C6H12O6, charge 0, SMILES OC[C@H]1O[C@H](O)[C@H](O)[C@@H](O)[C@@H]1O
- a long-linear alpha-D-glucan (MNXM7496; metacycM:Long-linear-glucans)
- a short glucan (MNXM9105; metacycM:Short-glucans)
EC numbers: 2.4.1.25 (4-alpha-glucanotransferase)

The same reaction in each source database:
- ModelSEED rxn23747 (amylomaltase; (1->4)-alpha-D-glucan:(1->4)-alpha-D-glucan 4-alpha-D-glycosyltransferase; 1,4-alpha-D-glucan:1,4-alpha-D-glucan 4-alpha-D-glycosyltransferase; 4-alpha-glucanotransferase; D-enzyme; RXN-1828.c; debranching enzyme maltodextrin glycosyltransferase; dextrin glycosyltransferase; dextrin transglycosylase; disproportionating enzyme): alpha-D-Glucose + Long-linear-glucans = 2 Short-glucans
- ModelSEED rxn23748 (amylomaltase; (1->4)-alpha-D-glucan:(1->4)-alpha-D-glucan 4-alpha-D-glycosyltransferase; 1,4-alpha-D-glucan:1,4-alpha-D-glucan 4-alpha-D-glycosyltransferase; 4-alpha-glucanotransferase; D-enzyme; RXN-1828.d; debranching enzyme maltodextrin glycosyltransferase; dextrin glycosyltransferase; dextrin transglycosylase; disproportionating enzyme): alpha-D-Glucose + Long-linear-glucans = 2 Short-glucans
